(Gal)1 (GlcNAc)2 (S)1
KEGG glycan G13074

## Properties
* Mass: 666.6
* Composition: (Gal)1 (GlcNAc)2 (S)1

## Pathways
* Glycosaminoglycan degradation (map00531)
* Metabolic pathways (map01100)

## Modules
* Keratan sulfate degradation (M00079)
